MIR4488 (Homo sapiens): relations recorded in Comparative Toxicogenomics Database

MIR4488 is affected by 17beta-estradiol [PMID 30328349]; Licochalcone B [PMID 33647349]; progesterone [PMID 30328349]; sodium arsenite [PMID 29207610].